Increase, Protein oxidation leads to Increase, Cell cycle disruption
Key event relationship 3636, AOP-Wiki
Upstream event: Increase, Protein oxidation
Downstream event: Increase, Cell cycle disruption

Part of:
- Excessive reactive oxygen species leading to growth inhibition via protein oxidation and cell cycle disruption (AOP 603)